Curated chemical-gene interactions, Comparative Toxicogenomics Database (part 21 of 27)
Organism: Mus musculus

- [the compound deficiency co-treated with Choline deficiency co-treated with Folic Acid deficiency] results in decreased methylation of SEMA3B gene (PMID 20938992)
- [the compound deficiency co-treated with Choline deficiency co-treated with Folic Acid deficiency] results in increased expression of SEMA3B mRNA (PMID 20938992)
- [the compound deficiency co-treated with Choline deficiency co-treated with Folic Acid deficiency] results in increased expression of SEMA3C mRNA (PMID 20938992)
- [the compound deficiency co-treated with Choline deficiency co-treated with Folic Acid deficiency] results in increased methylation of SEMA3E gene (PMID 20938992)
- [the compound deficiency co-treated with Choline deficiency co-treated with Folic Acid deficiency] results in increased expression of SEMA5A mRNA (PMID 20938992)
- [the compound deficiency co-treated with Choline deficiency co-treated with Folic Acid deficiency] results in increased methylation of SEMA5A gene (PMID 20938992)
- [the compound deficiency co-treated with Choline deficiency co-treated with Folic Acid deficiency] results in increased methylation of SEMA5B gene (PMID 20938992)
- [the compound deficiency co-treated with Choline deficiency co-treated with Folic Acid deficiency] results in decreased methylation of SEMA6A gene (PMID 20938992)
- [the compound deficiency co-treated with Choline deficiency co-treated with Folic Acid deficiency] results in decreased methylation of SEMA6C gene (PMID 20938992)
- [the compound deficiency co-treated with Choline deficiency co-treated with Folic Acid deficiency] results in decreased methylation of SENP6 gene (PMID 20938992)
- [the compound deficiency co-treated with Choline deficiency co-treated with Folic Acid deficiency] results in decreased methylation of SEPHS1 gene (PMID 20938992)
- [the compound deficiency co-treated with Choline deficiency co-treated with Folic Acid deficiency] results in decreased expression of SEPHS2 mRNA (PMID 20938992)
- [the compound deficiency co-treated with Choline deficiency co-treated with Folic Acid deficiency] results in decreased methylation of SERAC1 gene (PMID 20938992)
- [the compound deficiency co-treated with Choline deficiency co-treated with Folic Acid deficiency] results in decreased methylation of SERGEF gene (PMID 20938992)
- [the compound deficiency co-treated with Choline deficiency co-treated with Folic Acid deficiency] results in increased expression of SERPINB10 mRNA (PMID 20938992)
- [the compound deficiency co-treated with Choline deficiency co-treated with Folic Acid deficiency] results in increased expression of SERPINB6A mRNA (PMID 20938992)
- [3,4,5,3',4'-pentachlorobiphenyl co-treated with the compound deficiency co-treated with Choline deficiency] results in increased expression of SERPINE1 mRNA (PMID 28973532)
- 3,4,5,3',4'-pentachlorobiphenyl promotes the reaction [[the compound deficiency co-treated with Choline deficiency] results in increased expression of SERPINE1 protein] (PMID 28973532)
- Fenofibrate inhibits the reaction [[the compound deficiency co-treated with Choline deficiency] results in increased expression of SERPINE1 mRNA] (PMID 19593819)
- [the compound deficiency co-treated with Choline deficiency co-treated with 3,4,5,3',4'-pentachlorobiphenyl] results in increased expression of SERPINE1 mRNA (PMID 28163111)
- [the compound deficiency co-treated with Choline deficiency co-treated with aroclor 1260] affects the expression of SERPINE1 mRNA (PMID 28163111)
- [the compound deficiency co-treated with Choline deficiency co-treated with Folic Acid deficiency] results in increased expression of SERPINE1 mRNA (PMID 20938992)
- [the compound deficiency co-treated with Choline deficiency] results in increased expression of SERPINE1 mRNA (PMID 19593819)
- [the compound deficiency co-treated with Choline deficiency] results in increased expression of SERPINE1 protein (PMID 19593819, 28973532)
- pirinixic acid inhibits the reaction [[the compound deficiency co-treated with Choline deficiency] results in increased expression of SERPINE1 mRNA] (PMID 19593819)
- [the compound deficiency co-treated with Choline deficiency co-treated with Folic Acid deficiency] results in increased expression of SERPINI1 mRNA (PMID 20938992)
- [the compound deficiency co-treated with Choline deficiency co-treated with Folic Acid deficiency] results in decreased expression of SESN3 mRNA (PMID 20938992)
- [the compound deficiency co-treated with Choline deficiency co-treated with Folic Acid deficiency] results in increased expression of SESTD1 mRNA (PMID 20938992)
- [the compound deficiency co-treated with Choline deficiency co-treated with Folic Acid deficiency] results in increased methylation of SESTD1 gene (PMID 20938992)
- [the compound deficiency co-treated with Choline deficiency co-treated with Folic Acid deficiency] results in increased methylation of SETD6 gene (PMID 20938992)
- [the compound deficiency co-treated with Choline deficiency co-treated with Folic Acid deficiency] results in increased methylation of SETX gene (PMID 20938992)
- [the compound deficiency co-treated with Choline deficiency co-treated with Folic Acid deficiency] results in increased methylation of SFMBT2 gene (PMID 20938992)
- [the compound deficiency co-treated with Choline deficiency co-treated with Folic Acid deficiency] results in increased expression of SFN mRNA (PMID 20938992)
- [the compound deficiency co-treated with Choline deficiency co-treated with Folic Acid deficiency] results in decreased methylation of SFRS16 gene (PMID 20938992)
- [the compound deficiency co-treated with Choline deficiency co-treated with Folic Acid deficiency] results in increased expression of SFTPD mRNA (PMID 20938992)
- [the compound deficiency co-treated with Choline deficiency co-treated with Folic Acid deficiency] results in increased expression of SFXN3 mRNA (PMID 20938992)
- [the compound deficiency co-treated with Choline deficiency co-treated with Folic Acid deficiency] results in increased expression of SFXN4 mRNA (PMID 20938992)
- [the compound deficiency co-treated with Choline deficiency co-treated with Folic Acid deficiency] results in increased expression of SGCB mRNA (PMID 20938992)
- [the compound deficiency co-treated with Choline deficiency co-treated with Folic Acid deficiency] results in decreased methylation of SGK3 gene (PMID 20938992)
- [the compound deficiency co-treated with Choline deficiency co-treated with Folic Acid deficiency] results in increased expression of SGO1 mRNA (PMID 20938992)
- [the compound deficiency co-treated with Choline deficiency co-treated with Folic Acid deficiency] results in increased methylation of SGSM1 gene (PMID 20938992)
- [the compound deficiency co-treated with Choline deficiency co-treated with Folic Acid deficiency] results in decreased methylation of SH2B3 gene (PMID 20938992)
- [the compound deficiency co-treated with Choline deficiency co-treated with Folic Acid deficiency] results in increased expression of SH2D1B1 mRNA (PMID 20938992)
- [the compound deficiency co-treated with Choline deficiency co-treated with Folic Acid deficiency] results in increased expression of SH3BGRL3 mRNA (PMID 20938992)
- [the compound deficiency co-treated with Choline deficiency co-treated with Folic Acid deficiency] results in increased expression of SH3BP1 mRNA (PMID 20938992)
- [the compound deficiency co-treated with Choline deficiency co-treated with Folic Acid deficiency] results in increased expression of SH3BP4 mRNA (PMID 20938992)
- [the compound deficiency co-treated with Choline deficiency co-treated with Folic Acid deficiency] results in decreased methylation of SH3BP5L gene (PMID 20938992)
- [the compound deficiency co-treated with Choline deficiency co-treated with Folic Acid deficiency] results in decreased methylation of SH3GL2 gene (PMID 20938992)
- [the compound deficiency co-treated with Choline deficiency co-treated with Folic Acid deficiency] results in increased expression of SH3KBP1 mRNA (PMID 20938992)
- [the compound deficiency co-treated with Choline deficiency co-treated with Folic Acid deficiency] results in decreased methylation of SH3PXD2A gene (PMID 20938992)
- [the compound deficiency co-treated with Choline deficiency co-treated with Folic Acid deficiency] results in decreased methylation of SH3RF3 gene (PMID 20938992)
- [the compound deficiency co-treated with Choline deficiency co-treated with Folic Acid deficiency] results in decreased methylation of SH3YL1 gene (PMID 20938992)
- [the compound deficiency co-treated with Choline deficiency co-treated with Folic Acid deficiency] results in increased expression of SHC2 mRNA (PMID 20938992)
- [the compound deficiency co-treated with Choline deficiency co-treated with Folic Acid deficiency] results in increased expression of SHCBP1 mRNA (PMID 20938992)
- [the compound deficiency co-treated with Choline deficiency co-treated with Folic Acid deficiency] results in increased expression of SHISA2 mRNA (PMID 20938992)
- [the compound deficiency co-treated with Choline deficiency co-treated with Folic Acid deficiency] results in decreased expression of SHPK mRNA (PMID 20938992)
- [the compound deficiency co-treated with Choline deficiency co-treated with Folic Acid deficiency] results in increased methylation of SHROOM4 gene (PMID 20938992)
- [the compound deficiency co-treated with Choline deficiency co-treated with Folic Acid deficiency] results in decreased methylation of and results in increased expression of SIAH1B (PMID 20938992)
- [the compound deficiency co-treated with Choline deficiency co-treated with Folic Acid deficiency] results in decreased methylation of SIAH1B gene (PMID 20938992)
- [the compound deficiency co-treated with Choline deficiency co-treated with Folic Acid deficiency] results in increased expression of SIGLEC5 mRNA (PMID 20938992)
- [the compound deficiency co-treated with Choline deficiency co-treated with Folic Acid deficiency] results in decreased methylation of SIM2 gene (PMID 20938992)
- [the compound deficiency co-treated with Choline deficiency co-treated with Folic Acid deficiency] results in increased methylation of SIN3A gene (PMID 20938992)
- [the compound deficiency co-treated with Choline deficiency co-treated with Folic Acid deficiency] results in increased expression of SIRPA mRNA (PMID 20938992)
- [the compound deficiency co-treated with Choline deficiency co-treated with Folic Acid deficiency] results in increased expression of SIRPB1 mRNA (PMID 20938992)
- [the compound deficiency co-treated with Choline deficiency co-treated with Folic Acid deficiency] results in decreased methylation of SIRT3 gene (PMID 20938992)
- [the compound deficiency co-treated with Choline deficiency co-treated with Folic Acid deficiency] results in decreased methylation of SIVA1 gene (PMID 20938992)
- [the compound deficiency co-treated with Choline deficiency co-treated with Folic Acid deficiency] results in decreased methylation of SIX1 gene (PMID 20938992)
- [the compound deficiency co-treated with Choline deficiency co-treated with Folic Acid deficiency] results in decreased methylation of SIX4 gene (PMID 20938992)
- [the compound deficiency co-treated with Choline deficiency co-treated with Folic Acid deficiency] results in decreased methylation of SIX5 gene (PMID 20938992)
- [the compound deficiency co-treated with Choline deficiency co-treated with Folic Acid deficiency] results in decreased methylation of and results in increased expression of SKI (PMID 20938992)
- [the compound deficiency co-treated with Choline deficiency co-treated with Folic Acid deficiency] results in decreased methylation of SKI gene (PMID 20938992)
- [the compound deficiency co-treated with Choline deficiency co-treated with Folic Acid deficiency] results in increased methylation of SKOR1 gene (PMID 20938992)
- [the compound deficiency co-treated with Choline deficiency co-treated with Folic Acid deficiency] results in increased expression of SLA mRNA (PMID 20938992)
- [the compound deficiency co-treated with Choline deficiency co-treated with Folic Acid deficiency] results in increased expression of SLAMF7 mRNA (PMID 20938992)
- [the compound deficiency co-treated with Choline deficiency co-treated with Folic Acid deficiency] results in increased expression of SLAMF9 mRNA (PMID 20938992)
- [the compound deficiency co-treated with Choline deficiency co-treated with Folic Acid deficiency] results in decreased expression of SLC10A2 mRNA (PMID 20938992)
- [the compound deficiency co-treated with Choline deficiency co-treated with Folic Acid deficiency] results in decreased methylation of SLC12A2 gene (PMID 20938992)
- [the compound deficiency co-treated with Choline deficiency co-treated with Folic Acid deficiency] results in increased methylation of SLC12A4 gene (PMID 20938992)
- [the compound deficiency co-treated with Choline deficiency co-treated with Folic Acid deficiency] results in decreased methylation of SLC12A5 gene (PMID 20938992)
- [the compound deficiency co-treated with Choline deficiency co-treated with Folic Acid deficiency] results in increased expression of SLC12A8 mRNA (PMID 20938992)
- [the compound deficiency co-treated with Choline deficiency co-treated with Folic Acid deficiency] results in increased expression of SLC13A3 mRNA (PMID 20938992)
- [the compound deficiency co-treated with Choline deficiency co-treated with Folic Acid deficiency] results in decreased methylation of and results in increased expression of SLC16A1 (PMID 20938992)
- [the compound deficiency co-treated with Choline deficiency co-treated with Folic Acid deficiency] results in decreased methylation of SLC16A1 gene (PMID 20938992)
- [the compound deficiency co-treated with Choline deficiency co-treated with Folic Acid deficiency] results in increased methylation of SLC16A10 gene (PMID 20938992)
- [the compound deficiency co-treated with Choline deficiency co-treated with Folic Acid deficiency] results in increased methylation of SLC16A3 gene (PMID 20938992)
- [the compound deficiency co-treated with Choline deficiency co-treated with Folic Acid deficiency] results in increased expression of SLC16A6 mRNA (PMID 20938992)
- [the compound deficiency co-treated with Choline deficiency co-treated with Folic Acid deficiency] results in increased methylation of SLC16A8 gene (PMID 20938992)
- [the compound deficiency co-treated with Choline deficiency co-treated with Folic Acid deficiency] results in decreased expression of SLC17A3 mRNA (PMID 20938992)
- [the compound deficiency co-treated with Choline deficiency co-treated with Folic Acid deficiency] results in decreased expression of SLC17A8 mRNA (PMID 20938992)
- [the compound deficiency co-treated with Choline deficiency co-treated with Folic Acid deficiency] results in decreased methylation of SLC18A2 gene (PMID 20938992)
- [the compound deficiency co-treated with Choline deficiency co-treated with Folic Acid deficiency] results in increased methylation of SLC19A1 gene (PMID 20938992)
- [the compound deficiency co-treated with Choline deficiency co-treated with Folic Acid deficiency] results in decreased expression of SLC19A2 mRNA (PMID 20938992)
- [the compound deficiency co-treated with Choline deficiency co-treated with Folic Acid deficiency] results in increased expression of SLC1A5 mRNA (PMID 20938992)
- [the compound deficiency co-treated with Choline deficiency co-treated with Folic Acid deficiency] results in increased expression of SLC20A1 mRNA (PMID 20938992)
- [the compound deficiency co-treated with Choline deficiency co-treated with Folic Acid deficiency] results in increased expression of SLC22A17 mRNA (PMID 20938992)
- [the compound deficiency co-treated with Choline deficiency co-treated with Folic Acid deficiency] results in decreased methylation of SLC22A7 gene (PMID 20938992)
- [the compound deficiency co-treated with Choline deficiency co-treated with Folic Acid deficiency] results in increased expression of SLC24A3 mRNA (PMID 20938992)
- [the compound deficiency co-treated with Choline deficiency co-treated with Folic Acid deficiency] results in decreased methylation of SLC25A1 gene (PMID 20938992)
- [the compound deficiency co-treated with Choline deficiency co-treated with Folic Acid deficiency] results in decreased methylation of SLC25A23 gene (PMID 20938992)
- [the compound deficiency co-treated with Choline deficiency co-treated with Folic Acid deficiency] results in increased expression of SLC25A24 mRNA (PMID 20938992)
- [the compound deficiency co-treated with Choline deficiency co-treated with Folic Acid deficiency] results in decreased methylation of SLC25A25 gene (PMID 20938992)
- [the compound deficiency co-treated with Choline deficiency co-treated with Folic Acid deficiency] results in increased expression of SLC25A27 mRNA (PMID 20938992)
- [the compound deficiency co-treated with Choline deficiency co-treated with Folic Acid deficiency] results in increased methylation of SLC25A29 gene (PMID 20938992)
- [the compound co-treated with Choline co-treated with Folic Acid co-treated with Betaine co-treated with Vitamin B 12 co-treated with Zinc] results in decreased expression of SLC25A30 mRNA (PMID 33549593)
- [the compound deficiency co-treated with Choline deficiency co-treated with Folic Acid deficiency] results in decreased methylation of SLC25A36 gene (PMID 20938992)
- [the compound deficiency co-treated with Choline deficiency co-treated with Folic Acid deficiency] results in increased expression of SLC25A4 mRNA (PMID 20938992)
- [the compound deficiency co-treated with Choline deficiency] results in decreased expression of SLC27A5 mRNA (PMID 25712622)
- Quercetin inhibits the reaction [[the compound deficiency co-treated with Choline deficiency] results in decreased expression of SLC27A5 mRNA] (PMID 25712622)
- [3,4,5,3',4'-pentachlorobiphenyl co-treated with the compound deficiency co-treated with Choline deficiency] results in decreased expression of SLC2A2 mRNA (PMID 28973532)
- [the compound deficiency co-treated with Choline deficiency co-treated with Folic Acid deficiency] results in decreased expression of SLC2A2 mRNA (PMID 20938992)
- [the compound deficiency co-treated with Choline deficiency] results in decreased expression of SLC2A2 mRNA (PMID 28973532)
- [the compound deficiency co-treated with Choline deficiency co-treated with Folic Acid deficiency] results in decreased methylation of SLC2A6 gene (PMID 20938992)
- [the compound deficiency co-treated with Choline deficiency co-treated with Folic Acid deficiency] results in decreased methylation of SLC30A9 gene (PMID 20938992)
- [the compound deficiency co-treated with Choline deficiency co-treated with Folic Acid deficiency] results in decreased methylation of SLC32A1 gene (PMID 20938992)
- [the compound deficiency co-treated with Choline deficiency co-treated with Folic Acid deficiency] results in decreased methylation of SLC35A3 gene (PMID 20938992)
- [the compound deficiency co-treated with Choline deficiency co-treated with Folic Acid deficiency] results in increased methylation of SLC35B3 gene (PMID 20938992)
- [the compound deficiency co-treated with Choline deficiency co-treated with Folic Acid deficiency] results in increased methylation of SLC35D1 gene (PMID 20938992)
- [the compound deficiency co-treated with Choline deficiency co-treated with Folic Acid deficiency] results in increased methylation of SLC35D3 gene (PMID 20938992)
- [the compound deficiency co-treated with Choline deficiency co-treated with Folic Acid deficiency] results in decreased methylation of SLC35E1 gene (PMID 20938992)
- [the compound deficiency co-treated with Choline deficiency co-treated with Folic Acid deficiency] results in increased expression of SLC35E4 mRNA (PMID 20938992)
- [the compound deficiency co-treated with Choline deficiency co-treated with Folic Acid deficiency] results in increased methylation of SLC35F1 gene (PMID 20938992)
- [the compound deficiency co-treated with Choline deficiency co-treated with Folic Acid deficiency] results in increased expression of SLC35F2 mRNA (PMID 20938992)
- [the compound deficiency co-treated with Choline deficiency co-treated with Folic Acid deficiency] results in increased methylation of SLC36A1 gene (PMID 20938992)
- [the compound deficiency co-treated with Choline deficiency co-treated with Folic Acid deficiency] results in increased expression of SLC37A2 mRNA (PMID 20938992)
- [the compound deficiency co-treated with Choline deficiency co-treated with Folic Acid deficiency] results in increased expression of SLC38A1 mRNA (PMID 20938992)
- [the compound deficiency co-treated with Choline deficiency co-treated with Folic Acid deficiency] results in decreased expression of SLC38A5 mRNA (PMID 20938992)
- [the compound deficiency co-treated with Choline deficiency co-treated with Folic Acid deficiency] results in decreased methylation of and results in increased expression of SLC3A2 (PMID 20938992)
- [the compound deficiency co-treated with Choline deficiency co-treated with Folic Acid deficiency] results in decreased methylation of SLC3A2 gene (PMID 20938992)
- [the compound deficiency co-treated with Choline deficiency co-treated with Folic Acid deficiency] results in increased expression of SLC41A3 mRNA (PMID 20938992)
- [the compound deficiency co-treated with Choline deficiency co-treated with Folic Acid deficiency] results in increased expression of SLC43A2 mRNA (PMID 20938992)
- [the compound deficiency co-treated with Choline deficiency co-treated with Folic Acid deficiency] results in increased methylation of SLC44A3 gene (PMID 20938992)
- [the compound deficiency co-treated with Choline deficiency co-treated with Folic Acid deficiency] results in increased expression of SLC44A4 mRNA (PMID 20938992)
- [the compound deficiency co-treated with Choline deficiency co-treated with Folic Acid deficiency] results in decreased methylation of SLC45A1 gene (PMID 20938992)
- [the compound deficiency co-treated with Choline deficiency co-treated with Folic Acid deficiency] results in decreased expression of SLC49A4 mRNA (PMID 20938992)
- [the compound deficiency co-treated with Choline deficiency co-treated with Folic Acid deficiency] results in increased methylation of SLC4A11 gene (PMID 20938992)
- [the compound deficiency co-treated with Choline deficiency co-treated with Folic Acid deficiency] results in decreased methylation of SLC4A2 gene (PMID 20938992)
- [the compound deficiency co-treated with Choline deficiency co-treated with Folic Acid deficiency] results in increased expression of SLC51B mRNA (PMID 20938992)
- [the compound deficiency co-treated with Choline deficiency co-treated with Folic Acid deficiency] results in increased expression of SLC5A1 mRNA (PMID 20938992)
- [the compound deficiency co-treated with Choline deficiency co-treated with Folic Acid deficiency] results in increased expression of SLC5A9 mRNA (PMID 20938992)
- [the compound deficiency co-treated with Choline deficiency co-treated with Folic Acid deficiency] results in increased expression of SLC66A1 mRNA (PMID 20938992)
- [the compound deficiency co-treated with Choline deficiency co-treated with Folic Acid deficiency] results in decreased methylation of SLC66A2 gene (PMID 20938992)
- SLC6A19 protein results in increased uptake of the compound (PMID 18845132)
- [the compound deficiency co-treated with Choline deficiency co-treated with Folic Acid deficiency] results in decreased methylation of SLC6A20A gene (PMID 20938992)
- SLC6A20B protein results in increased uptake of the compound (PMID 18845132)
- [the compound deficiency co-treated with Choline deficiency co-treated with Folic Acid deficiency] results in increased expression of SLC6A8 mRNA (PMID 20938992)
- [the compound deficiency co-treated with Choline deficiency co-treated with Folic Acid deficiency] results in increased methylation of SLC6A9 gene (PMID 20938992)
- [the compound deficiency co-treated with Choline deficiency co-treated with Folic Acid deficiency] results in increased expression of SLC7A11 mRNA (PMID 20938992)
- [the compound deficiency co-treated with Choline deficiency co-treated with Folic Acid deficiency] results in decreased expression of SLC7A2 mRNA (PMID 20938992)
- [the compound deficiency co-treated with Choline deficiency co-treated with Folic Acid deficiency] results in increased expression of SLC7A6 mRNA (PMID 20938992)
- [the compound deficiency co-treated with Choline deficiency co-treated with Folic Acid deficiency] results in decreased methylation of SLC9A3 gene (PMID 20938992)
- [the compound deficiency co-treated with Choline deficiency co-treated with Folic Acid deficiency] results in increased expression of SLC9A7 mRNA (PMID 20938992)
- [Choline deficiency co-treated with Folic Acid deficiency co-treated with the compound deficiency] results in decreased expression of SLCO1A1 mRNA (PMID 29127188)
- [the compound deficiency co-treated with Choline deficiency] results in decreased expression of SLCO1A1 mRNA (PMID 24384915)
- [the compound deficiency co-treated with Choline deficiency] results in decreased expression of SLCO1A4 mRNA (PMID 24384915)
- [the compound deficiency co-treated with Choline deficiency] results in decreased expression of SLCO1B2 mRNA (PMID 18952117)
- [the compound deficiency co-treated with Choline deficiency] results in decreased expression of SLCO1B2 protein (PMID 24384915)
- [the compound deficiency co-treated with Choline deficiency co-treated with Folic Acid deficiency] results in increased methylation of SLCO3A1 gene (PMID 20938992)
- [the compound deficiency co-treated with Choline deficiency co-treated with Folic Acid deficiency] results in increased expression of SLFN2 mRNA (PMID 20938992)
- [the compound deficiency co-treated with Choline deficiency co-treated with Folic Acid deficiency] results in increased expression of SLIT2 mRNA (PMID 20938992)
- [the compound deficiency co-treated with Choline deficiency co-treated with Folic Acid deficiency] results in increased methylation of SLIT3 gene (PMID 20938992)
- [the compound deficiency co-treated with Choline deficiency co-treated with Folic Acid deficiency] results in decreased methylation of SLITRK4 gene (PMID 20938992)
- [the compound deficiency co-treated with Choline deficiency co-treated with Folic Acid deficiency] results in decreased methylation of SLK gene (PMID 20938992)
- [the compound deficiency co-treated with Choline deficiency co-treated with Folic Acid deficiency] results in decreased methylation of SLTM gene (PMID 20938992)
- [the compound deficiency co-treated with Choline deficiency co-treated with Folic Acid deficiency] results in decreased methylation of SMAD3 gene (PMID 20938992)
- [the compound deficiency co-treated with Choline deficiency] results in increased expression of SMAD3 mRNA (PMID 22915297)
- Quercetin inhibits the reaction [[the compound deficiency co-treated with Choline deficiency] results in increased expression of SMAD3 mRNA] (PMID 22915297)
- [the compound deficiency co-treated with Choline deficiency co-treated with Folic Acid deficiency] results in decreased methylation of SMAD6 gene (PMID 20938992)
- [the compound deficiency co-treated with Choline deficiency co-treated with Folic Acid deficiency] results in decreased methylation of SMAD7 gene (PMID 20938992)
- [the compound deficiency co-treated with Choline deficiency] results in increased expression of SMAD7 mRNA (PMID 22915297)
- Quercetin inhibits the reaction [[the compound deficiency co-treated with Choline deficiency] results in increased expression of SMAD7 mRNA] (PMID 22915297)
- [the compound deficiency co-treated with Choline deficiency co-treated with Folic Acid deficiency] results in decreased expression of SMARCA2 mRNA (PMID 20938992)
- [the compound deficiency co-treated with Choline deficiency co-treated with Folic Acid deficiency] results in increased methylation of and results in decreased expression of SMARCA2 (PMID 20938992)
- [the compound deficiency co-treated with Choline deficiency co-treated with Folic Acid deficiency] results in increased methylation of SMARCA2 gene (PMID 20938992)
- SMARCA4 gene mutant form results in decreased susceptibility to [the compound deficiency co-treated with Choline deficiency] (PMID 29963902)
- [the compound deficiency co-treated with Choline deficiency co-treated with Folic Acid deficiency] results in decreased methylation of SMO gene (PMID 20938992)
- [the compound deficiency co-treated with Choline deficiency co-treated with Folic Acid deficiency] results in increased expression of SMOC2 mRNA (PMID 20938992)
- [the compound deficiency co-treated with Choline deficiency co-treated with Folic Acid deficiency] results in increased expression of SMOX mRNA (PMID 20938992)
- [the compound deficiency co-treated with Choline deficiency co-treated with Folic Acid deficiency] results in increased expression of SMPD3 mRNA (PMID 20938992)
- [the compound deficiency co-treated with Choline deficiency co-treated with Folic Acid deficiency] results in increased methylation of SMPDL3A gene (PMID 20938992)
- [the compound deficiency co-treated with Choline deficiency co-treated with Folic Acid deficiency] results in decreased methylation of SMURF2 gene (PMID 20938992)

Compound: Methionine (MeSH D008715)
